# Dinitramine
KEGG compound C18785

Properties:
* Formula: C11H13F3N4O4
* Exact mass: 322.0889
* Mol weight: 322.24

Classification:
* Pesticides > Pesticides > Herbicides > Dinitroaniline herbicides

Cross-references:
* CAS: 29091-05-2
* PubChem: 124489459
